MNXR203030: reaction in the MetaNetX namespace

Reaction: 1-(1Z-octadecenyl)-sn-glycero-3-phosphoethanolamine (MNXM1371129) + 1-octadecanoyl-2-(5Z,8Z,11Z,14Z-eicosatetraenoyl)-sn-glycero-3-phosphocholine (MNXM739502) = 1-(1Z-octadecenyl)-2-(5Z,8Z,11Z,14Z- eicosatetraenoyl)-sn-glycero-3-phosphoethanolamine (MNXM72764) + 1-octadecanoyl-sn-glycero-3-phosphocholine (MNXM734086)
Mass and charge balanced.
Compounds:
- 1-(1Z-octadecenyl)-sn-glycero-3-phosphoethanolamine (MNXM1371129; chebi:229972), C23H48NO6P, charge 0, SMILES CCCCCCCCCCCCCCCC/C=C\OC[C@@H](O)COP(=O)([O-])OCC[NH3+]
- 1-octadecanoyl-2-(5Z,8Z,11Z,14Z-eicosatetraenoyl)-sn-glycero-3-phosphocholine (MNXM739502; chebi:74965), C46H84NO8P, charge 0, SMILES CCCCC/C=C\C/C=C\C/C=C\C/C=C\CCCC(=O)O[C@H](COC(=O)CCCCCCCCCCCCCCCCC)COP(=O)([O-])OCC[N+](C)(C)C
- 1-(1Z-octadecenyl)-2-(5Z,8Z,11Z,14Z- eicosatetraenoyl)-sn-glycero-3-phosphoethanolamine (MNXM72764; chebi:78342), C43H78NO7P, charge 0, SMILES CCCCC/C=C\C/C=C\C/C=C\C/C=C\CCCC(=O)O[C@H](CO/C=C\CCCCCCCCCCCCCCCC)COP(=O)([O-])OCC[NH3+]
- 1-octadecanoyl-sn-glycero-3-phosphocholine (MNXM734086; chebi:73858), C26H54NO7P, charge 0, SMILES CCCCCCCCCCCCCCCCCC(=O)OC[C@@H](O)COP(=O)([O-])OCC[N+](C)(C)C

The same reaction in each source database:
- Rhea 79431: 1-(1Z-octadecenyl)-sn-glycero-3-phosphoethanolamine + 1-octadecanoyl-2-(5Z,8Z,11Z,14Z-eicosatetraenoyl)-sn-glycero-3-phosphocholine = 1-(1Z-octadecenyl)-2-(5Z,8Z,11Z,14Z- eicosatetraenoyl)-sn-glycero-3-phosphoethanolamine + 1-octadecanoyl-sn-glycero-3-phosphocholine
